A biochemical reaction

Equation
3-Methylbutanoyl-CoA + Malonyl-[acyl-carrier protein] <=> 5-Methyl-3-oxohexanoyl-[acyl-carrier-protein] + CoA + CO2

Compounds
CoA (C00010, C21H36N7O16P3S)
CO2 (C00011, CO2)
Malonyl-[acyl-carrier protein] (C01209, C3H3O3SR)
3-Methylbutanoyl-CoA (C02939, C26H44N7O17P3S)
5-Methyl-3-oxohexanoyl-[acyl-carrier-protein] (C22368, C7H11O2SR)

Substrate-product pairs
CoA / 3-Methylbutanoyl-CoA (RC00004)

Name of this reaction: 3-methylbutanoyl-CoA:malonyl-[acyl-carrier protein] C-acyltransferase
KEGG reaction R12732

Enzymes
branched-chain beta-ketoacyl-[acyl-carrier-protein] synthase (EC 2.3.1.300)
